Organism: Plasmodium falciparum 3D7
Source: Malaria Parasite Metabolic Pathways (MPMP)

Proteins in the map:
- Deoxyhypusine monooxygenase (EC 1.14.99.29): PF3D7_1302600 (deoxyhypusine hydroxylase)
- Deoxyhypusine synthase (EC 2.5.1.46): PF3D7_1412600 (deoxyhypusine synthase)
- eiF5A precursor protein: PF3D7_1204300 (eukaryotic translation initiation factor 5A)

Pathway name: Activation of eiF5A

Category: Biochemistry > Post-translational - Other protein modifications
